Reaction: NADH + H+ + 5-Amino-6-(5'-phosphoribosylamino)uracil <-> NAD+ + 5-Amino-6-(5'-phosphoribitylamino)uracil (SABIO-RK)

Escherichia coli: 5-amino-6-(5-phosphoribosylamino)uracil reductase (EC 1.1.1.193), ribD (P25539). Source: Kinetic and mechanistic analysis of the Escherichia coli ribD-encoded bifunctional deaminase-reductase involved in riboflavin biosynthesis (PMID 18500821).
  - NADH + 5-Amino-6-(5'-phosphoribosylamino)uracil + H+ => NAD+ + 5-Amino-6-(5'-phosphoribitylamino)uracil; cofactor Zn2+; rate law Michaelis-Menten; recombinant; pH 7.5, 25 °C; concentration(unknown compound) 3e-07 M, Km(NADH) 8e-05 ± 2e-05 M, kcat 0.025 ± 0.001667 s^-1, concentration(5-Amino-6-(5'-phosphoribosylamino)uracil) 0.0008 M